Organism: Saccharomyces cerevisiae S288C
Source: Gene Ontology annotations (SGD)

Regulated targets (1):
- SAR1 (S000006139), Arf family GTPase SAR1: target of GTPase activator activity, direct assay, PMID 21291503

Protein: SED4
Regulator gene: S000000663, GTPase-activating protein SED4
